FAM46A: innate immunity interactions
Curated in InnateDB. Organism: Homo sapiens.

FAM46A interacts with ELAVL1 (physical association; FAM46A rna). anti bait coimmunoprecipitation, epithelial cell, cervical cancer cell line, PMID 19322201